# TMEM184A
Organism: Homo sapiens
Identifier: Q6ZMB5
Protein name: Transmembrane protein 184A

Regulation collected from pathway and interaction resources:
FOXP3 (Forkhead box protein P3) regulates transcription of TMEM184A [HTRIdb; PMID 20554955]

Intercellular roles and location: cell surface, intracellular, plasma membrane, transmembrane